Endocytic lysosomal uptake leading to liver fibrosis
Organism: Homo sapiens. WikiPathways WP5738.
Classified as: liver disease pathway; leukocyte; hepatic stellate cell

Molecular Adverse Outcome Pathway for AOP 144, "Endocytic lysosomal uptake leading to liver fibrosis". Key Event nodes and the relationships between them are from AOP-Wiki RDF 97191db (2026-08-01); the green pathway nodes are the molecular pathways mapped to each Key Event and approved in the molAOP Builder (snapshot 2026-08-13).

Interactions (the order is not curated; it follows the arrows of the diagram):
1. KE1539: Endocytotic lysosomal uptake -> KE898: Disruption, Lysosome
2. KE898: Disruption, Lysosome is linked to [Autophagy]
3. KE898: Disruption, Lysosome -> KE177: Increase, Mitochondrial dysfunction
4. KE177: Increase, Mitochondrial dysfunction is linked to [Electron transport chain: OXPHOS system in mitochondria]
5. KE177: Increase, Mitochondrial dysfunction is linked to [Mitochondrial complex I assembly model OXPHOS system]
6. KE177: Increase, Mitochondrial dysfunction is linked to [Mitochondrial beta-oxidation]
7. KE177: Increase, Mitochondrial dysfunction is linked to [Mitochondrial carrier deficiency associated with shuttle disturbances]
8. KE177: Increase, Mitochondrial dysfunction is linked to [Oxidative phosphorylation]
9. KE177: Increase, Mitochondrial dysfunction is linked to [TCA cycle (aka Krebs or citric acid cycle)]
10. KE177: Increase, Mitochondrial dysfunction -> KE55: Increase, Cell injury/death
11. KE55: Increase, Cell injury/death is linked to [Apoptosis modulation and signaling]
12. KE55: Increase, Cell injury/death is linked to [Nanomaterial induced apoptosis]
13. KE55: Increase, Cell injury/death is linked to [Apoptosis]
14. KE55: Increase, Cell injury/death -> KE1493: Increased Pro-inflammatory mediators
15. KE1493: Increased Pro-inflammatory mediators is linked to [Cells and molecules involved in local acute inflammatory response]
16. KE1493: Increased Pro-inflammatory mediators is linked to [Inflammatory response pathway]
17. KE1493: Increased Pro-inflammatory mediators is linked to [Overview of proinflammatory and profibrotic mediators]
18. KE1493: Increased Pro-inflammatory mediators is linked to [Cytokines and inflammatory response]
19. KE1493: Increased Pro-inflammatory mediators -> KE1494: Leukocyte recruitment/activation
20. KE1494: Leukocyte recruitment/activation is linked to [Cells and molecules involved in local acute inflammatory response]
21. KE1494: Leukocyte recruitment/activation is linked to [Leukocyte-intrinsic Hippo pathway functions]
22. KE1494: Leukocyte recruitment/activation -> KE265: Increase, Hepatic stellate cell activation
23. KE265: Increase, Hepatic stellate cell activation is linked to [TGF-beta receptor signaling]
24. KE265: Increase, Hepatic stellate cell activation -> KE68: Increase, Collagen accumulation
25. KE68: Increase, Collagen accumulation is linked to [Lung fibrosis]
26. KE68: Increase, Collagen accumulation is linked to [Type I collagen synthesis in the context of osteogenesis imperfecta]
27. KE68: Increase, Collagen accumulation is linked to [Metabolic pathways of fibroblasts]
28. KE68: Increase, Collagen accumulation -> KE344: Increase, Liver fibrosis
29. KE344: Increase, Liver fibrosis is linked to [Type I collagen synthesis in the context of osteogenesis imperfecta]

Linked pathways: Type I collagen synthesis in the context of osteogenesis imperfecta; Apoptosis modulation and signaling; Cytokines and inflammatory response; TCA cycle (aka Krebs or citric acid cycle); Electron transport chain: OXPHOS system in mitochondria; Mitochondrial beta-oxidation; TGF-beta receptor signaling; Mitochondrial complex I assembly model OXPHOS system; Lung fibrosis; Apoptosis; Oxidative phosphorylation; Cells and molecules involved in local acute inflammatory response; Autophagy; Mitochondrial carrier deficiency associated with shuttle disturbances; Overview of proinflammatory and profibrotic mediators; Leukocyte-intrinsic Hippo pathway functions; Inflammatory response pathway; Nanomaterial induced apoptosis; Metabolic pathways of fibroblasts
Notes on components:
- [Type I collagen synthesis in the context of osteogenesis imperfecta]: molAOP Builder mapping: medium confidence, other connection; assessment relationship=bidirectional, basis=likely, specificity=loose, coverage=keysteps; approved 2026-07-29T16:51:24.932694
- [Apoptosis modulation and signaling]: molAOP Builder mapping: high confidence, responsive connection; assessment relationship=responsive, basis=known, specificity=includes, coverage=keysteps; approved 2026-07-29T16:51:24.932844
- [Cytokines and inflammatory response]: molAOP Builder mapping: high confidence, responsive connection; assessment relationship=None, basis=None, specificity=None, coverage=None; approved 2026-04-12T17:00:45.616529
- [TCA cycle (aka Krebs or citric acid cycle)]: molAOP Builder mapping: medium confidence, undefined connection; assessment relationship=None, basis=None, specificity=None, coverage=None; approved 2026-05-11T18:32:08.534730
- [Electron transport chain: OXPHOS system in mitochondria]: molAOP Builder mapping: high confidence, other connection; assessment relationship=bidirectional, basis=known, specificity=includes, coverage=keysteps; approved 2026-07-29T16:51:24.932272
- [Mitochondrial beta-oxidation]: molAOP Builder mapping: medium confidence, undefined connection; assessment relationship=None, basis=None, specificity=None, coverage=None; approved 2026-05-11T18:35:50.387531
- [TGF-beta receptor signaling]: molAOP Builder mapping: high confidence, causative connection; assessment relationship=None, basis=None, specificity=None, coverage=None; approved 2026-07-29T17:45:02.447433
- [Mitochondrial complex I assembly model OXPHOS system]: molAOP Builder mapping: high confidence, responsive connection; assessment relationship=None, basis=None, specificity=None, coverage=None; approved 2026-07-29T17:45:03.200664
- [Lung fibrosis]: molAOP Builder mapping: low confidence, other connection; assessment relationship=bidirectional, basis=likely, specificity=includes, coverage=minor; approved 2026-08-11T11:45:08.475288
- [Apoptosis]: molAOP Builder mapping: high confidence, causative connection; assessment relationship=None, basis=None, specificity=None, coverage=None; approved 2026-03-04T15:40:06.892136
- [Oxidative phosphorylation]: molAOP Builder mapping: high confidence, other connection; assessment relationship=None, basis=None, specificity=None, coverage=None; approved 2026-07-23T09:05:45.158003
- [Cells and molecules involved in local acute inflammatory response]: molAOP Builder mapping: high confidence, other connection; assessment relationship=bidirectional, basis=likely, specificity=includes, coverage=keysteps; approved 2026-07-29T16:46:58.063923
- [Autophagy]: molAOP Builder mapping: medium confidence, causative connection; assessment relationship=None, basis=None, specificity=None, coverage=None; approved 2026-04-12T16:59:59.791602
- [Mitochondrial carrier deficiency associated with shuttle disturbances]: molAOP Builder mapping: medium confidence, causative connection; assessment relationship=None, basis=None, specificity=None, coverage=None; approved 2026-03-01T12:25:08.715823
- [Overview of proinflammatory and profibrotic mediators]: molAOP Builder mapping: high confidence, causative connection; assessment relationship=causative, basis=known, specificity=specific, coverage=keysteps; approved 2026-07-29T16:47:00.457933
- [Type I collagen synthesis in the context of osteogenesis imperfecta]: molAOP Builder mapping: medium confidence, causative connection; assessment relationship=causative, basis=known, specificity=includes, coverage=minor; approved 2026-07-29T16:51:24.930753
- [Cells and molecules involved in local acute inflammatory response]: molAOP Builder mapping: high confidence, causative connection; assessment relationship=causative, basis=known, specificity=includes, coverage=keysteps; approved 2026-07-29T16:47:04.169772
- [Leukocyte-intrinsic Hippo pathway functions]: molAOP Builder mapping: medium confidence, responsive connection; assessment relationship=None, basis=None, specificity=None, coverage=None; approved 2026-07-29T17:44:55.995086
- [Inflammatory response pathway]: molAOP Builder mapping: high confidence, responsive connection; assessment relationship=None, basis=None, specificity=None, coverage=None; approved 2026-04-12T21:39:22.801171
- [Nanomaterial induced apoptosis]: molAOP Builder mapping: high confidence, other connection; assessment relationship=None, basis=None, specificity=None, coverage=None; approved 2026-01-13T13:14:59
- [Metabolic pathways of fibroblasts]: molAOP Builder mapping: medium confidence, other connection; assessment relationship=bidirectional, basis=likely, specificity=includes, coverage=minor; approved 2026-07-29T16:51:24.932618
References:
- Martens M et al. (2022) Providing Adverse Outcome Pathways from the AOP-Wiki in a Semantic Web Format to Increase Usability and Accessibility of the Content Appl In Vitro Toxicol. PMID 35388368
- Martens M et al. (2018) Introducing WikiPathways as a Data-Source to Support Adverse Outcome Pathways for Regulatory Risk Assessment of Chemicals and Nanomaterials Front Genet. PMID 30622555